Possible Homo sapiens genes, matched automatically to the figure's text: GSK3B, MTOR, PTEN, PDK1, BAD, MDM2, WEE1, CDK1

Caption: Schematic representation of the PI3K/Akt signaling pathway
Paper: Research progress on the role of AGC kinase family in bladder cancer. Peng Su, et al. Discov Oncol. 2026 Dec;17(NA). PMC12923714, F3
Pathway figure: Research progress on the role of AGC kinase family in bladder cancer
